MNXR116943: RXN-11439.c

Reaction: (Z)-1-(L-cysteinylglycin-S-yl)-N-hydroxy-omega-(methylsulfanyl)pentan-1-imine (MNXM10337) + H2O (WATER) = Ser-Gly (MNXM1371767) + (Z)-omega-(methylsulfanyl)pentyl-thiohydroximate (MNXM8177)
Mass and charge balanced.
Compounds:
- (Z)-1-(L-cysteinylglycin-S-yl)-N-hydroxy-omega-(methylsulfanyl)pentan-1-imine (MNXM10337; metacycM:CPD-12394), C11H21N3O4S2, charge 0, SMILES CSCCCC/C(=N/O)SC[C@H]([NH3+])C(=O)NCC(=O)[O-]
- H2O (WATER; mnx:WATER), H2O, charge 0, SMILES [H]O[H]
- Ser-Gly (MNXM1371767; chebi:74814), C5H10N2O4, charge 0, SMILES N[C@@H](CO)C(=O)NCC(=O)O
- (Z)-omega-(methylsulfanyl)pentyl-thiohydroximate (MNXM8177; metacycM:CPDQT-411), C6H13NOS2, charge 0, SMILES CSCCCC/C(S)=N/O
EC numbers: 4.4.1.M2

The same reaction in each source database:
- MetaCyc RXN-11439: (Z)-1-(L-cysteinylglycin-S-yl)-N-hydroxy-omega-(methylsulfanyl)pentan-1-imine + H2O => (Z)-omega-(methylsulfanyl)pentyl-thiohydroximate + L-seryl-glycine
- ModelSEED rxn21828 (RXN-11439.c): H2O + 5-methylthiopentylhydroximoyl-cysteinylglycine = H+ + L-Serylglycine + 5-methylthiopentylhydroximate
